Organisms with evidence: Pseudomonas sp. CBS3, Pseudomonas putida, Marinomonas mediterranea MMB-1, Hormoscilla spongeliae SP12, Pseudomonas fluorescens
Source: MetaCyc
The source copy stores no step order; order and directions below are inferred from shared metabolites.

Reaction steps:
1. ATP + coenzyme A + 4-chlorobenzoate => diphosphate + AMP + 4-chlorobenzoyl-coA (EC 6.2.1.33)
   enzyme: 4-chlorobenzoate:coenzyme A ligase [Pseudomonas sp. CBS3], encoded by fcbA (A5JTM6); cofactors: Mg2+
2. H2O + 4-chlorobenzoyl-coA => H+ + chloride + 4-hydroxybenzoyl-CoA (EC 3.8.1.7)
   enzyme: 4-chlorobenzoate-coenzyme A dehalogenase [Pseudomonas sp. CBS3], encoded by fcbB (A5JTM5)
3. 4-hydroxybenzoyl-CoA + H2O => H+ + 4-hydroxybenzoate + coenzyme A (EC 3.1.2.23)
   enzyme: 4-hydroxybenzoyl-CoA thioesterase [Pseudomonas sp. CBS3], encoded by fcbC (P56653)
4. 4-hydroxybenzoate + oxygen + NADPH + H+ => protocatechuate + H2O + NADP+ (EC 1.14.13.2)
   enzyme: 4-hydroxybenzoate hydroxylase [Pseudomonas sp. CBS3], encoded by pobA (A5JTM8)
   enzyme: p-hydroxybenzoate hydroxylase [Pseudomonas putida], encoded by pobA (Q9R9T1); cofactors: FAD; inhibited by 4-fluorobenzoate (noncompetitive), 4-aminobenzoate (noncompetitive), protocatechuate (noncompetitive), salicylate (noncompetitive), iodoacetate, p-hydroxymercuribenzoate, 3-hydroxybenzoate (noncompetitive), benzoate (noncompetitive)
   enzyme: 4-hydroxybenzoate 3-monooxygenase [Marinomonas mediterranea MMB-1], encoded by pobA (F2JUE7)
   enzyme: 4-hydroxybenzoate 3-monooxygenase [Hormoscilla spongeliae SP12], encoded by bmp12 (A0A1S6M1N0)
   enzyme: p-hydroxybenzoate hydroxylase [Pseudomonas fluorescens], encoded by pobA (P00438); cofactors: FAD; inhibited by 4-hydroxybenzaldehyde (competitive), 4-coumarate (competitive), chloride, iodide, 4-aminobenzoate (competitive)

Genes (5): fcbA, fcbB, fcbC, pobA, bmp12

This is the pathway 4-chlorobenzoate degradation

Identifier: PWY-6215
Pathway class: Chlorobenzoate Degradation
Expected taxonomic range: Bacteria
Key reactions: 4-chlorobenzoate:coenzyme A ligase
